7-alpha-hydroxysteroid deydrogenase  (7alpha-hydroxysteroid dehydrogenase, G9FRD7), Clostridium sardiniense

Lipid metabolism enzyme curated in SwissLipids (SLP:000001737). Curated reactions: 2.

- 1 NADP+ + 1 cholate => 1 H+ + 1 NADPH + 1 3alpha,12alpha-dihydroxy-7-oxo-5beta-cholanate [RHEA:48509]
- 1 NADP+ + 1 chenodeoxycholate => 1 3alpha-hydroxy-7-oxo-5beta-cholan-24-oate + 1 NADPH + 1 H+ [RHEA:53821]